Pathway figure: Toll-like receptors and TLR-mediated signaling pathway
Paper: Toll-Like Receptors and Prostate Cancer. Shu Zhao, et al. Front Immunol. 2014;5:352. PMC4107957, F1
Candidate Homo sapiens genes, from OCR of the figure and alias matching: TLR2, TLR6, TLR1, TLR5, TLR4, TLR3, TLR9, TLR8, TLR7, MYD88, TIRAP, IRAK4, IRAK1, IRAK2, TRAF6, TRAF3, TBK1, IRF3, IRF7
Candidate Mus musculus genes, from OCR of the figure and alias matching: Tlr2, Tlr6, Tlr1, Tlr5, Tlr4, Tlr3, Tlr9, Tlr8, Tlr7, Myd88, Tirap, Irak4, Irak1, Irak2, Traf6, Traf3, Tbk1, Irf3, Irf7

Caption: Toll-like receptors and TLR-mediated signaling pathway. TLR1 and TLR6 recognize their ligands as heterodimers with TLR2. For TLR4, MD2, and CD14 are required for LPS recognition and signaling. TLR3, TLR4, TLR5, TLR7, and TLR9 are currently thought to deliver their signal by forming homodimers after interacting with their ligands. TLR3, TLR7/8, and TLR9 are intracellular TLRs and are involved in the recognition of nucleic acids. Most TLRs, except for TLR3, signal through MyD88 pathway to activate NF-κB and AP1. TLR3 and TLR4 can signal through MyD88-independent pathway (TRIF pathway) to activate INF-β.
